# NDUFA1
Organism: Homo sapiens
Identifier: O15239
Protein name: NADH dehydrogenase [ubiquinone] 1 alpha subcomplex subunit 1

Regulation collected from pathway and interaction resources:
1. Binding partners, no direction known: GOLGB1 [HPRD, SPIKE; PMID 16169070]

Intercellular roles and location: intracellular, transmembrane, transmembrane predicted